Sphingolipid (SL) rheostat model and the interplay with specialized pro-resolving mediator (SPM) metabolism
The Role of Sphingolipids and Specialized Pro-Resolving Mediators in Alzheimer’s Disease. Nienke M. de Wit, et al. Front Immunol. 2020;11:620348. PMC7902029, F1

Overview of the sphingolipid (SL) rheostat model and the interplay with specialized pro-resolving mediator (SPM) metabolism. Ceramide can be synthesized by ceramide synthases via the de novo and the salvage pathway from sphingosine or by hydrolysis of sphingomyelin by sphingomyelinase. Once generated, ceramide can act as substrate for other sphingolipids such as sphingosine and sphingosine-1-phosphate (S1P) via sphingosine kinase (SK). S1P can be catabolized into hexadecenal + phospho-ethanolamine by the action of sphingosine 1-phosphate lyase. Alternatively, SK can generate N-acetyl sphingosine via acetyl-CoA and sphingosine, followed by the acetylation of COX-2. In turn, this activates COX-2 mediated 15-HETE, 18-HEPE and 17-HDHA production, which can be converted to SPMs like such as 15R-LXA4, RvE1, and RvD1, thereby providing a direct link between the SL and SPM pathways.
